# epitope
Type: chemical
Organism: Homo sapiens
Identifier: CHEBI:53000

Targets:
1. epitope (chemical) is a component of Class II MHC:Antigen (complex). PMID 33374673